NRF2 Expression Under Different Conditions
Genetic and epigenetic regulation of the NRF2-KEAP1 pathway in human lung cancer. Nuria Camiña, et al. Br J Cancer. 2022 May 18;126(9):1244-1252. PMC9042933, F1

a Regulation of NRF2 under basal conditions; b NRF2 induction by activators; c KEAP1 hypermethylation; d KEAP1 mutation. Under normal conditions, the levels of NRF2 protein are kept low by KEAP1 sequestration and by the CUL3 ubiquitin ligase, which targets NRF2 for proteasomal degradation. Under conditions of electrophilic and oxidative stress, KEAP1 no longer sequesters NRF2, which accumulates in the nucleus where it binds to sMaf, leading to the induction of genes driven by antioxidant-responsive elements (ARE). In lung cancer, hypermethylation of KEAP1 promoter and/or KEAP1 mutation prevents NRF2 from being sequestered so that NRF2 is permanently activated (switched on) leading to oncogenesis. Alternatively, hypermethylation of the NFE2L2 gene promoter can lead to the repression of NRF2 expression.

Candidate Homo sapiens genes, from OCR of the figure and alias matching: KEAP1, RBX1, CUL3, NQO1, KRAS, CDKN2A
